Pathway: menaquinone biosynthesis
Organism: Escherichia coli O157:H7

Class: Quinol/quinone metabolism

Member: o-succinylbenzoate synthase, gene menC (Z3521), UniProt P58484, EC 4.2.1.113
  (1R,6R)-6-hydroxy-2-succinyl-cyclohexa-2,4-diene-1-carboxylate = 2-succinylbenzoate + H2O [RHEA:10196]
  Cofactors: a divalent metal cation
  Function: Converts 2-succinyl-6-hydroxy-2,4-cyclohexadiene-1-carboxylate (SHCHC) to 2-succinylbenzoate (OSB).
  Evidence for the pathway: by sequence model
Member: 2-succinyl-5-enolpyruvyl-6-hydroxy-3-cyclohexene-1-carboxylate synthase, gene menD (Z3524), UniProt Q8XDX8, EC 2.2.1.9
  isochorismate + 2-oxoglutarate + H(+) = 5-enolpyruvoyl-6-hydroxy-2-succinyl-cyclohex-3-ene-1-carboxylate + CO2 [RHEA:25593]
  Cofactors: Mg(2+), Mn(2+), thiamine diphosphate
  Evidence for the pathway: by sequence model
Member: 2-succinyl-6-hydroxy-2,4-cyclohexadiene-1-carboxylate synthase, gene menH (Z3523), UniProt Q8XDX9, EC 4.2.99.20
  5-enolpyruvoyl-6-hydroxy-2-succinyl-cyclohex-3-ene-1-carboxylate = (1R,6R)-6-hydroxy-2-succinyl-cyclohexa-2,4-diene-1-carboxylate + pyruvate [RHEA:25597]
  Evidence for the pathway: by sequence model

Sub-pathway: menaquinol from 1,4-dihydroxy-2-naphthoate
Step 2 of 2: Ubiquinone/menaquinone biosynthesis C-methyltransferase UbiE, gene ubiE (Z5355), UniProt P0A888, EC 2.1.1.163, 2.1.1.201
  a 2-demethylmenaquinol + S-adenosyl-L-methionine = a menaquinol + S-adenosyl-L-homocysteine + H(+) [RHEA:42640]
  a 2-methoxy-6-(all-trans-polyprenyl)benzene-1,4-diol + S-adenosyl-L-methionine = a 5-methoxy-2-methyl-3-(all-trans-polyprenyl)benzene-1,4-diol + S-adenosyl-L-homocysteine + H(+) [RHEA:28286]
  Function: Methyltransferase required for the conversion of demethylmenaquinol (DMKH2) to menaquinol (MKH2) and the conversion of 2-polyprenyl-6-methoxy-1,4-benzoquinol (DDMQH2) to 2-polyprenyl-3-methyl-6-methoxy-1,4-benzoquinol (DMQH2).
  Evidence for the pathway: by sequence model
